DnaJ protein heat shock protein DnaJ (dnaJ, PA4760)

Organism: Pseudomonas aeruginosa PAO1
Location: Cytoplasmic
General function: cellular response to heat, lipoprotein biosynthetic process, DNA replication, proteolysis, protein folding
Specific function: unfolded protein binding, heat shock protein binding, ATP binding